SARM1: pathway-derived functional interactions
Reactome functional interaction network. Organism: Homo sapiens.

- SARM1 inhibits (-) [inhibition] RIPK1, TRAF3, TRAF6.
- SARM1 is acted on by [expression control] FOXA1, FOXA2, HNF4A.
- SARM1 is functionally linked, without direction, to [same complex, same reaction, shared input] CD14, LY96, TICAM1, TICAM2, TLR4.
- SARM1 is functionally linked, without direction, to [same complex, shared input] TLR3.
- SARM1 is functionally linked, without direction, to [same reaction] RIPK3.